propidium iodide (cpd30707) in ModelSEED biochemistry

Formed in:
- propidium iodide [inside] <=> propidium iodide [outside] (rxn39121)